Equation: cyclohexane-1-carboxylate + butanoyl-CoA = cyclohexane-1-carbonyl-CoA + butanoate
Participants:
- cyclohexane-1-carboxylate [cyclohexanecarboxylate]: CHEBI:27804; formula C7H11O2, charge -1; SMILES O=C([O-])C1CCCCC1
- butanoyl-CoA [butyryl-CoA(4−)]: CHEBI:57371; formula C25H38N7O17P3S, charge -4; SMILES CCCC(=O)SCCNC(=O)CCNC(=O)[C@H](O)C(C)(C)COP(=O)([O-])OP(=O)([O-])OC[C@H]1O[C@@H](n2cnc3c(N)ncnc32)[C@H](O)[C@@H]1OP(=O)([O-])[O-]
- cyclohexane-1-carbonyl-CoA [cyclohexane-1-carbonyl-CoA(4−)]: CHEBI:76271; formula C28H42N7O17P3S, charge -4; SMILES CC(C)(COP(=O)([O-])OP(=O)([O-])OC[C@H]1O[C@@H](n2cnc3c(N)ncnc32)[C@H](O)[C@@H]1OP(=O)([O-])[O-])[C@@H](O)C(=O)NCCC(=O)NCCSC(=O)C1CCCCC1
- butanoate [butyrate]: CHEBI:17968; formula C4H7O2, charge -1; SMILES CCCC(=O)[O-]
Reaction SMILES (left to right): O=C([O-])C1CCCCC1.CCCC(=O)SCCNC(=O)CCNC(=O)[C@H](O)C(C)(C)COP(=O)([O-])OP(=O)([O-])OC[C@H]1O[C@@H](N2C=NC3=C2N=CN=C3N)[C@H](O)[C@@H]1OP(=O)([O-])[O-]>>CC(C)(COP(=O)([O-])OP(=O)([O-])OC[C@H]1O[C@@H](N2C=NC3=C2N=CN=C3N)[C@H](O)[C@@H]1OP(=O)([O-])[O-])[C@@H](O)C(=O)NCCC(=O)NCCSC(=O)C1CCCCC1.CCCC(=O)[O-]
Status: approved, chemically balanced.

Enzymes curated in Swiss-Prot (1 proteins, 1 organisms):
- Geobacter metallireducens (strain ATCC 53774 / DSM 7210 / GS-15): Gmet_3304 (Q39QF7; physiological direction left-to-right; experimental; PMID:25112478)

Literature: PMID:25112478

Enzyme classification: EC 2.3.1.315, succinyl-CoA:cyclohexane-1-carboxylate CoA transferase
Rhea entry RHEA:79179.
